Hydrogen Sulfide Biosynthesis I (SMP0002078, PW002066)

Organism: Escherichia coli
Category: Metabolite Pathway / Metabolic

Summary
Many bacteria can produce hydrogen sulfide, which can be used as defense system against antibiotics and oxidative stress. This pathway is one of the hydrogen sulfide biosynthesis pathways (totally two). L-Cysteine is transported by L-cysteine ABC transporter and convert to 3-mercaptopyruvic acid by facilitation of aspartate aminotransferase. 3-Mercaptopyruvic acid is later catalyzed to form pyruvic acid and hydrogen sulfide by 3-mercaptopyruvate sulfurtransferase.

Reactions and transport
1. L-Cysteine [Periplasmic Space] + Adenosine triphosphate [Cytosol] + Water [Cytosol] => L-Cysteine [Cytosol] + Adenosine diphosphate [Cytosol] + Phosphate [Cytosol] + Hydrogen Ion [Cytosol]; catalysed by L-cysteine ABC transporter (tcyL, tcyN, tcyJ) in Inner Membrane
2. Oxoglutaric acid + L-Cysteine => 3-Mercaptopyruvic acid + L-Glutamic acid; catalysed by aspartate transaminase (aspC)
3. 3-Mercaptopyruvic acid => Hydrogen sulfide + Pyruvic acid; catalysed by 3-mercaptopyruvate sulfurtransferase (sseA); EC 2.8.1.2

Linked pathways
Cysteine Biosynthesis (SMP0000821) via Hydrogen sulfide

Proteins
3-mercaptopyruvate sulfurtransferase (sseA, P31142); Aspartate aminotransferase (aspC, P00509); L-cystine ABC transporter - periplasmic binding protein (tcyJ, P0AEM9); Inner membrane amino-acid ABC transporter permease protein yecS (tcyL, P0AFT2); Uncharacterized amino-acid ABC transporter ATP-binding protein yecC (tcyN, P37774)

Metabolites
3-Mercaptopyruvic acid; Adenosine diphosphate; Adenosine triphosphate; Hydrogen Ion; Hydrogen sulfide; L-Cysteine; L-Glutamic acid; Oxoglutaric acid; Phosphate; Pyruvic acid; Water

References
PMID 3299028, PMID 3897210, PMID 3521591, PMID 6378205, PMID 14672665, PMID 7982894, PMID 9205837, PMID 9097040, PMID 9278503, PMID 16738553, PMID 8550423